PANK4 (Homo sapiens): relations recorded in Comparative Toxicogenomics Database
This database curates links between chemicals and genes. Its gene-to-gene pairs are inferred by rule, often only because both genes are linked to the same chemical, so the cited papers may not show a direct effect.

PANK4 has its expression controlled by FGF2 [PMID 37664457]; NOG [PMID 27188386].
PANK4 is affected by 17beta-hydroxy-17-methylestra-4,9,11-trien-3-one [PMID 17152098]; 2,2',4,4'-Tetrabromodiphenyl ether [PMID 31675489]; 2,3,7,8-tetrachlorodibenzodioxine [PMID 22574217]; 2,4,6-tribromophenol [PMID 31675489]; 2,4-dibromophenyl 2,4,6-tribromophenyl ether [PMID 31675489]; 3,3',5,5'-tetrabromobisphenol A [PMID 31675489]; Selenium [PMID 19244175]; acrylamide [PMID 32763439]; aristolochic acid A [PMID 33212167]; benzo[a]pyrene [PMID 27901495]; bisphenol A [PMID 31675489]; butanal [PMID 26079696]; caffeine [PMID 35688186]; cisplatin [PMID 27392435]; cobalt dichloride [PMID 19376846]; copper(II) sulfate [PMID 19549813]; cyclosporin A [PMID 25562108]; decabromodiphenyl ether [PMID 31675489]; dorsomorphin [PMID 27188386]; doxorubicin [PMID 29803840]; ivermectin [PMID 32959892]; sodium arsenite [PMID 34032870]; valproic acid [PMID 25979313, 26272509, 27188386, 29154799, 37505509].